Arabidopsis thaliana: enzymatic reactions outside pathways, EC 6.4

Source: AraCyc

Reactions:
- ATP + acetyl-CoA + hydrogen carbonate => ADP + phosphate + malonyl-CoA + H+ (EC 6.4.1.2; ACETYL-COA-CARBOXYLTRANSFER-RXN)
   enzyme: acetyl-CoA carboxylase, encoded by AT1G80040, AT3G15690, AT1G36180, AT1G52670, AT5G15530, AT1G36160
   enzyme: ATP synthase subunit b, encoded by ATCG00130
- pyruvate + hydrogen carbonate + ATP => H+ + oxaloacetate + ADP + phosphate (EC 6.4.1.1; PYRUVATE-CARBOXYLASE-RXN)
   enzyme: pyruvate carboxylase, encoded by AT3G56130
